Neuroendocrine mechanisms for the metabolic control of puberty
Hypothalamic control of puberty: from neuronal circuits to mechanisms for its metabolic regulation. Manuel Jimenez-Puyer, et al. Rev Endocr Metab Disord. 2025 Oct 18;27(3). PMC13246832, F3

Overview of the neuroendocrine mechanisms for the metabolic control of puberty. Schematic representation of the variety of signals and regulatory mechanisms, converging on Kiss1 neurons, that have been reported to contribute to the metabolic control of puberty. Signals that are predominant in conditions of energy insufficiency are labelled in red, while factors that predominate in conditions of energy excess are marked in green. The contribution of intracellular mechanisms involving cell energy sensors, as well the role of non-synaptic inputs, including the recently described Kiss1r-signaling pathway in astrocytes, are depicted. Other pathways, such as the one involving de novo ceramide synthesis and sympathetic innervation of the ovary, are also shown. For further details, see Sect. 5. Created with BioRender®

Text mining of the figure suggests these Homo sapiens genes: SPTLC1, IGF1, GRK2, KISS1R, PTEN, MTOR, SIRT1, KISS1, POMC, MC3R, MC4R, AGRP, NPY
